Caption: Major known oxidant/antioxidant pathways in living organisms. Many pathologic processes including inflammation, ischemia, irradiation, etc. as well as physiological functions such as cellular respiration can trigger or increase superoxide radical (O2•−) production. The antioxidant enzyme superoxide dismutase (SOD) facilitates the dismutation reaction of O2•− to hydrogen peroxide (H2O2). H2O2 can be reduced to water (H2O) via different ways: the glutathione cycle in which the reduced form of glutathione (GSH) was oxidized to glutathione disulfide (GSSG) and then will again be reduced to GSH plays the major role; mainly glutathione peroxidase (GPX) glutathione reductase (GR) and glutathione-S-transferase (GST), but also glutathione synthethase (GS), glutaredoxin (GRX) and glutamate cysteine ligase (GCL) are involved in this system. Catalase (CAT), thioredoxin (TRX) and peroxiredoxin (PRX) are also fighting against H2O2 overproduction; heme oxygenase-1 (HO-1) and several metal chelators are other important members of the endogenous redox state regulatory systems. If free Fe3+ or Cu2+ are present around H2O2, another possible - but unwanted - pathway is the production of the hydroxyl radical (•OH), one of the most reactive species known, via the Fenton and following Haber-Weiss reactions; •OH have the ability to oxidize almost all biomolecules. Another unwanted pathway is, in the presence of excessive amounts of nitric oxide (NO•) produced mainly by the inducible isotype of nitric oxide synthase (iNOS), the outcompeting of SOD for its substrate O2•−. In this case the reaction of NO• with O2•− will produce peroxynitrite (ONOO−), a highly reactive molecule; S-nitrothiols (RSNOs) such as S-nitrosoglutathione (GSNO) can be produced in following steps. On the other hand, the radical or non-radical reactive species can trigger the activation of ‘redox sensitive transcription factors’ such as nuclear factor kappa B (NF-κB) or activator protein-1 (AP-1) which can mediate both a lot of physiological functions or inflammatory responses via several cytokines. Particularly in chronic pathologies, the re-activation of reactive molecules can lead to a vicious circle. Please note that ‘antioxidants’ cover a large broad of molecules and they can act in much more steps of redox reactions than simply shown in the figure; e.g. inhibiting ROS generating enzymes, supporting the production of endogenous defense molecules, scavenging free radicals. [Other abbreviations: ROS, reactive oxygen species; RNS, reactive nitrogen species; TNFα, tumor necrosis factor alpha; IL-1β, interleukin 1-beta; COX-2, cyclooxygenase 2; Nrf2, Nuclear factor erythroid 2-related factor 2]
Paper: Oxidants and antioxidants: friends or foes?. Sukru Oter, et al. Oxid Antioxid Med Sci. 2012;1(1):1-4. PMC4422100, Figure 1
Pathway figure: Major known oxidant/antioxidant pathways in living organisms
